BioModels BIOMD0000000295: Akman2008_Circadian_Clock_Model1

Organism: Neurospora crassa
Publication: PMID 18277380
Annotated as: GO:0042752

This a model from the article:
Isoform switching facilitates period control in the Neurospora crassa circadian clock.
Akman OE, Locke JC, Tang S, Carré I, Millar AJ, Rand DA Mol. Syst. Biol. 2008;Vol 4: 164 18277380 ,
Abstract:
A striking and defining feature of circadian clocks is the small variation in period over a physiological range of temperatures. This is referred to as temperature compensation, although recent work has suggested that the variation observed is a specific, adaptive control of period. Moreover, given that many biological rate constants have a Q(10) of around 2, it is remarkable that such clocks remain rhythmic under significant temperature changes. We introduce a new mathematical model for the Neurospora crassa circadian network incorporating experimental work showing that temperature alters the balance of translation between a short and long form of the FREQUENCY (FRQ) protein. This is used to discuss period control and functionality for the Neurospora system. The model reproduces a broad range of key experimental data on temperature dependence and rhythmicity, both in wild-type and mutant strains. We present a simple mechanism utilising the presence of the FRQ isoforms (isoform switching) by which period control could have evolved, and argue that this regulatory structure may also increase the temperature range where the clock is robustly rhythmic.

Compartments: nucleus (size 1) GO:0005634; cytoplasm (size 1) GO:0005737

Species
- FC [cytoplasm]: initial 2.46246; UniProt P19970 frq
- FCp [cytoplasm]: initial 2.71231; UniProt P19970 frq
- FN [nucleus]: initial 1.844; UniProt P19970 frq
- FNp [nucleus]: initial 2.74225; UniProt P19970 frq
- MF [nucleus]: initial 0.725579; UniProt P19970 frq

Reactions
1. MFtrn (transcription): (nothing) => MF [nucleus]
   modifiers: FN [nucleus], FNp [nucleus]
   rate = (vs + amp * (1 + tanh(2 * (time - 24 * floor(time / 24) - dawn))) * (1 - tanh(2 * (time - 24 * floor(time / 24) - dusk))) / 4) * ki^n / (ki^n + (FN + FNp)^n)
   GO:0006351
2. MFdeg (degradation): MF [nucleus] => (nothing)
   rate = vm * MF / (km + MF)
   GO:0009056
3. FCtrl (translation): (nothing) => FC [cytoplasm]
   modifier: MF [nucleus] (raises the rate)
   rate = ks * MF
   GO:0006412
4. FCdeg (degradation): FC [cytoplasm] => (nothing)
   rate = vd * FC
   GO:0009056
5. FCtrs (transport): FC [cytoplasm] <=> FN [nucleus]
   rate = k1n * FC - k2n * FN
   GO:0006810
6. FCptrl (translation): (nothing) => FCp [cytoplasm]
   modifier: MF [nucleus] (raises the rate)
   rate = ksp * MF
   GO:0006412
7. FCpdeg (degradation): FCp [cytoplasm] => (nothing)
   rate = vdp * FCp
   GO:0009056
8. FCptrs (transport): FCp [cytoplasm] <=> FNp [nucleus]
   rate = k1np * FCp - k2np * FNp
   GO:0006810

Rules and equations
- Tot_FRQ = FC + FCp + FN + FNp

Parameters
vs = 1.22363; ki = 5.04543; n = 6.3958; vm = 0.885376; km = 0.0846004; ks = 0.313846; vd = 0.161111; k1n = 0.222637; k2n = 0.331485; ksp = 0.29484; vdp = 0.13975; k1np = 0.272306
k2np = 0.295421; amp = 0; dawn = 6; dusk = 18